Reaction catalysed:
- (E)-cinnamyl alcohol + NADP(+) = (E)-cinnamaldehyde + NADPH + H(+)
Rhea reactions: (E)-cinnamyl alcohol + NADP(+) = (E)-cinnamaldehyde + NADPH + H(+) (RHEA:10392); (E)-coniferol + NADP(+) = (E)-coniferaldehyde + NADPH + H(+) (RHEA:22444); (E)-sinapyl alcohol + NADP(+) = (E)-sinapaldehyde + NADPH + H(+) (RHEA:45704); (E)-4-coumaroyl alcohol + NADP(+) = (E)-4-coumaraldehyde + NADPH + H(+) (RHEA:45724)
Cofactors recorded on its proteins: Zn(2+) (43)
Pathways recorded on its proteins:
- Aromatic compound metabolism; phenylpropanoid biosynthesis (42)

Swiss-Prot proteins (43 in 20 organisms):
- Arabidopsis thaliana (Mouse-ear cress): CAD1 (Q9CAI3), CAD2 (Q9SJ25), CAD3 (Q9SJ10), CAD4 (P48523), CAD5 (O49482), CAD6 (O65621), CAD7 (Q02971), CAD8 (Q02972), CAD9 (P42734)
- Aralia cordata (Udo) (Cordate spikenard): CAD1 (P42495)
- Capsicum annuum (Capsicum pepper): CAD1 (B5LAT8)
- Eucalyptus botryoides (Southern mahogany) (Eucalyptus saligna subsp. botryoides): CAD1 (P50746)
- Eucalyptus globulus (Tasmanian blue gum): CAD (O64969)
- Eucalyptus gunnii (Cider gum): CAD1 (Q42726), CAD2 (P31655)
- Lolium perenne (Perennial ryegrass): O22380
- Medicago sativa (Alfalfa): CAD2 (P31656)
- Medicago truncatula (Barrel medic) (Medicago tribuloides): CAD1 (A0A072VPZ8)
- Nicotiana tabacum (Common tobacco): CAD14 (P30359), CAD19 (P30360)
- Ocimum basilicum (Sweet basil): CAD1 (Q2KNL5)
- Oryza sativa subsp. japonica (Rice): CAD8A (Q6ERX1), CAD8B (Q6ERW9), CAD8C (Q6ERW7), CAD8D (Q6ERW5), CAD1 (Q8H859), CAD2 (Q6ZHS4), CAD3 (Q337Y2), CAD4 (Q2R114), CAD5 (Q0J6T3), CAD6 (Q7XWU3), CAD7 (Q0JA75), CAD9 (Q10PS6)
- Picea abies (Norway spruce) (Picea excelsa): CAD2 (O82035), CAD7 (Q08350)
- Pinus radiata (Monterey pine) (Pinus insignis): CAD (Q40976)
- Pinus taeda (Loblolly pine): P41637
- Populus deltoides (Eastern poplar) (Eastern cottonwood): P31657
- Pseudotsuga menziesii (Douglas-fir) (Abies menziesii): P85913, P85916
- Rauvolfia serpentina (Serpentine wood) (Ophioxylon serpentinum): CAD2 (A0A0U4AHM6)
- Saccharum officinarum (Sugarcane): CAD (O82056)
- Zea mays (Maize): CAD (O24562)

This is EC 1.1.1.195, cinnamyl-alcohol dehydrogenase.
Other names: CAD
Class: Oxidoreductases (EC 1.-.-.-) > Acting on the CH-OH group of donors (EC 1.1.-.-) > With NAD(+) or NADP(+) as acceptor (EC 1.1.1.-)
Comments:
- Acts on coniferyl alcohol, sinapyl alcohol, 4-coumaryl alcohol and cinnamyl alcohol (cf. EC 1.1.1.194).
